DTTP biosynthesis in Acholeplasma laidlawii (strain PG-8A)

Class: Pyrimidine metabolism

Member: Thymidylate synthase, gene thyA (ACL_0691), UniProt A9NG27, EC 2.1.1.45
  dUMP + (6R)-5,10-methylene-5,6,7,8-tetrahydrofolate = 7,8-dihydrofolate + dTMP [RHEA:12104]
  Location: Cytoplasm
  Evidence for the pathway: by sequence model
